A logical model


Species
- IL12Rb1/IL12Rb2_complex: symbol csa342; levels 0-1
- IL12Rb1/IL12Rb2/IL12_complex_TH1 : cytoplasmic membrane up: symbol csa343; levels 0-1
- IL12Rb1/IL12Rb2/IL12_complex_TH1 : cytoplasm: symbol csa344; levels 0-1
- STAT4/STAT4_complex: symbol csa346; levels 0-1
- IL9R/IL2RG/IL9_complex: symbol csa363; levels 0-1; fixed
- IL9R/IL2RG/IL9/JAK1/JAK3_complex: symbol csa364; levels 0-1
- STAT1/STAT1_complex: symbol csa366; levels 0-1
- IFNGR1/IFNGR2_complex: symbol csa406; levels 0-1; fixed
- IFNG/IFNGR1/IFNGR2_complex: symbol csa407; levels 0-1
- IFNG/IFNGR1/IFNGR2/JAK1/JAK2_complex: symbol csa408; levels 0-1
- CCL4,5/CCR5_complex: symbol csa409; levels 0-1
- GNAI/GNB/GNG_complex: symbol csa410; levels 0-1; fixed
- GNB/GNG_complex: symbol csa411; levels 0-1
- IKK_complex: symbol csa413; levels 0-1
- NFKB1/RELA/NFKBIA_complex: symbol csa414; levels 0-1; fixed
- NFKB1/RELA_complex: symbol csa416; levels 0-1
- CXCL10/CXCR3_complex: symbol csa417; levels 0-1
- IL27/IL27RA_complex: symbol csa418; levels 0-1
- IL27/IL27RA/JAK1/JAK2/TYK2_complex: symbol csa419; levels 0-1
- IL18R1/IL18RAP_complex: symbol csa420; levels 0-1; fixed
- IL18/IL18R1/IL18RAP_complex: symbol csa421; levels 0-1
- IRAK1/IRAK4_complex: symbol csa423; levels 0-1
- LGALS9/TIM3_complex: symbol csa424; levels 0-1
- CXCL16/CXCR6_complex: symbol csa425; levels 0-1
- HLA-DRB1/LAG3_complex: symbol csa427; levels 0-1; fixed
- CD32b/igG_complex: symbol csa429; levels 0-1
- MIF/CD74_complex: symbol csa430; levels 0-1
- AGT/F2R_complex: symbol csa431; levels 0-1
- GNA12/GNA13_complex: symbol csa433; levels 0-1
- CCL2/CCR2_complex: symbol csa434; levels 0-1
- CD84/CD84_complex: symbol csa435; levels 0-1; fixed
- gas6/mertk_complex: symbol csa436; levels 0-1
- IL7/IL7R/IL2RG_complex: symbol csa438; levels 0-1; fixed; Ensembl ENSG00000104432; GeneID 3574; refseq NM_000880; hgnc 6023; hgnc IL7; UniProt P13232 IL7
- TRAF1/TRAF2/TRAF3_complex: symbol csa444; levels 0-1
- JAG1/NOTCH1_complex: symbol csa440; levels 0-1; fixed
- NICD/EP300/SKIP/CSL/MAML1_complex: symbol csa441; levels 0-1
- SEMA4/PLXNB1_complex: symbol csa442; levels 0-1
- TNF/TNFRSF1B_complex: symbol csa443; levels 0-1
- IL7/IL7R/IL2RG/JAK1/JAK3_complex: symbol csa439; levels 0-1
- IL10/IL10RA/IL10RB_complex: symbol csa445; levels 0-1; fixed
- IL10/IL10RA/IL10RB/JAK1/TYK2_complex: symbol csa447; levels 0-1
- VCAM1/ITGA4/ITGB7_complex: symbol csa449; levels 0-1; fixed
- COL4A3/ITGA4/ITGB7_complex: symbol csa452; levels 0-1; fixed
- ITGAM/ITGB2_complex: symbol csa450; levels 0-1; fixed
- CD40LG/ITGAM/ITGB2_complex: symbol csa451; levels 0-1; fixed
- LTA/TNFRSF14_complex: symbol csa454; levels 0-1
- TRAF2/TRAF5_complex: symbol csa455; levels 0-1
- FASLG/FAS_complex: symbol csa459; levels 0-1
- icoslg/icos_complex: symbol csa460; levels 0-1; fixed
- TCR/CD3_complex: symbol csa461; levels 0-1; fixed
- HLA-DRB1/TCR/CD3_complex: symbol csa462; levels 0-1; fixed
- CD28/CD86_complex: symbol csa464; levels 0-1; fixed
- TNFSF4/TNFRSF4_complex: symbol csa465; levels 0-1
- TRAF2/TRAF5/TRAF6_complex: symbol csa466; levels 0-1
- IL12_TH1 : extracellular space: symbol sa2902; levels 0-1
- JAK2: symbol sa2913; levels 0-1; fixed
- TYK2: symbol sa2914; levels 0-1; fixed
- STAT4: symbol sa2916; levels 0-1
- IFNg_TH1 : secreted components: symbol sa2925; levels 0-1
- IL2: symbol sa2929; levels 0-1
- apoptosis_phenotype: symbol sa2930; levels 0-1
- Cell chemotaxis_phenotype: symbol sa2931; levels 0-1
- osteoclastogenesis_phenotype: symbol sa2932; levels 0-1
- IL12Rb1_rna: symbol sa2934; levels 0-1
- IL12Rb2_rna: symbol sa2937; levels 0-1
- tbx21_phosphorylated: symbol sa2941; levels 0-1
- tbx21: symbol sa2945; levels 0-1
- RUNX3: symbol sa2950; levels 0-1
- JAK1: symbol sa2955; levels 0-1; fixed
- JAK3: symbol sa2956; levels 0-1; fixed
- gata3_rna: symbol sa2982; levels 0-1
- maf_rna: symbol sa2995; levels 0-1
- inflammation_phenotype: symbol sa2997; levels 0-1
- STAT1: symbol sa3093; levels 0-1
- IL12_TH1 : secreted components: symbol sa3099; levels 0-1
- IFNg_TH1 : extracellular space: symbol sa3370; levels 0-1
- CCL4_TH1 : extracellular space: symbol sa3381; levels 0-1; fixed
- CCR5: symbol sa3382; levels 0-1; fixed
- GNAI_TH1 : cytoplasm: symbol sa3388; levels 0-1
- Src: symbol sa3392; levels 0-1
- SHC1_phosphorylated: symbol sa3394; levels 0-1
- GRB2: symbol sa3396; levels 0-1
- SOS1: symbol sa3398; levels 0-1
- KRAS: symbol sa3400; levels 0-1
- RAF1: symbol sa3402; levels 0-1
- MAP2K1_phosphorylated: symbol sa3404; levels 0-1
- MAPK1_phosphorylated: symbol sa3406; levels 0-1
- PI3K_phosphorylated: symbol sa3408; levels 0-1
- AKT1: symbol sa3410; levels 0-1
- proliferation/survival_phenotype: symbol sa3417; levels 0-1
- NFKBIA_phosphorylated: symbol sa3423; levels 0-1
- IL18_TH1 : secreted components: symbol sa3430; levels 0-1
- CXCL10_TH1 : secreted components: symbol sa3434; levels 0-1
- TNFA: symbol sa3438; levels 0-1
- LTA_TH1 : secreted components: symbol sa3441; levels 0-1; fixed
- CXCL10_TH1 : extracellular space: symbol sa3443; levels 0-1
- IL27: symbol sa3447; levels 0-1; fixed
- IL18_TH1 : extracellular space: symbol sa3456; levels 0-1
- MYD88: symbol sa3463; levels 0-1
- TRAF6: symbol sa3468; levels 0-1; fixed
- TRAF6_phosphorylated: symbol sa3469; levels 0-1
- NIK_TH1 : cytoplasm: symbol sa3470; levels 0-1; fixed
- NIK_TH1 : cytoplasm_active: symbol sa3471; levels 0-1
- LGALS9: symbol sa3472; levels 0-1; fixed
- CXCL16: symbol sa3476; levels 0-1; fixed
- GNAI_TH1 : cytoplasm_active: symbol sa3481; levels 0-1
- CCL5_TH1 : secreted components: symbol sa3485; levels 0-1
- VCAM1: symbol sa3489; levels 0-1
- CCL3: symbol sa3493; levels 0-1
- CCL4_TH1 : secreted components: symbol sa3497; levels 0-1
- LAG3: symbol sa3501; levels 0-1
- igG: symbol sa3509; levels 0-1; fixed
- SHIP1: symbol sa3514; levels 0-1
- CD28: symbol sa3515; levels 0-1; fixed
- MIF_TH1 : extracellular space: symbol sa3516; levels 0-1; fixed; UniProt P14174 MIF
- lyn: symbol sa3521; levels 0-1
- FGR: symbol sa3523; levels 0-1
- AGT: symbol sa3524; levels 0-1; fixed; UniProt P01019 AGT
- ARHGEF2: symbol sa3533; levels 0-1
- RHOA: symbol sa3535; levels 0-1
- Rac1: symbol sa3537; levels 0-1
- EOMES: symbol sa3538; levels 0-1; fixed
- mtor: symbol sa3540; levels 0-1
- CCL2: symbol sa3542; levels 0-1; fixed; hgnc CCL2; GeneID 6347; refseq NM_002982; hgnc 10618; UniProt P13500 CCL2; Ensembl ENSG00000108691
- CD84: symbol sa3546; levels 0-1; fixed
- SH2D1A: symbol sa3550; levels 0-1
- PRKCQ: symbol sa3552; levels 0-1
- GAS6: symbol sa3553; levels 0-1; fixed
- NOTCH1: symbol sa3569; levels 0-1; fixed
- NICD: symbol sa3572; levels 0-1
- EP300: symbol sa3573; levels 0-1; fixed
- SKIP: symbol sa3574; levels 0-1; fixed
- CSL: symbol sa3575; levels 0-1; fixed
- MAML1: symbol sa3576; levels 0-1; fixed
- PLXNB1: symbol sa3582; levels 0-1; fixed
- SEMA4D: symbol sa3583; levels 0-1; fixed
- TNF: symbol sa3588; levels 0-1; fixed
- TRAF1: symbol sa3590; levels 0-1; fixed
- TRAF2: symbol sa3591; levels 0-1; fixed
- TRAF3: symbol sa3592; levels 0-1; fixed
- PTK2: symbol sa3628; levels 0-1
- LTA_TH1 : extracellular space: symbol sa3656; levels 0-1; fixed
- TRAF5: symbol sa3662; levels 0-1; fixed
- SEMA4A_TH1 : extracellular space: symbol sa3667; levels 0-1; fixed
- CD40LG: symbol sa3671; levels 0-1
- COL4A5_rna: symbol sa3673; levels 0-1; fixed
- col4a5: symbol sa3674; levels 0-1
- CXCL13: symbol sa3678; levels 0-1
- FASLG_TH1 : cytoplasmic membrane down: symbol sa3686; levels 0-1
- ICAM1: symbol sa3689; levels 0-1
- MIF_TH1 : secreted components: symbol sa3693; levels 0-1; UniProt P14174 MIF
- SEMA4A_TH1 : secreted components: symbol sa3698; levels 0-1; fixed
- TGFB1: symbol sa3701; levels 0-1; fixed
- TNFSF11: symbol sa3705; levels 0-1
- TBK1: symbol sa3733; levels 0-1
- IRF7_TH1 : cytoplasm: symbol sa3734; levels 0-1
- IRF7_TH1 : cytoplasm_active: symbol sa3735; levels 0-1
- FASLG_TH1 : extracellular space: symbol sa3740; levels 0-1; fixed
- DAXX: symbol sa3744; levels 0-1
- map3k5: symbol sa3746; levels 0-1
- MAPK8: symbol sa3748; levels 0-1
- vegfa: symbol sa3751; levels 0-1; fixed
- angiogenesis_phenotype: symbol sa3752; levels 0-1
- BCL2L11: symbol sa3754; levels 0-1
- POU2F1: symbol sa3755; levels 0-1; fixed
- icos: symbol sa3756; levels 0-1; fixed
- ZAP70: symbol sa3766; levels 0-1
- LAT_phosphorylated: symbol sa3768; levels 0-1
- PLCG1: symbol sa3770; levels 0-1
- VAV1: symbol sa3772; levels 0-1
- NFAT: symbol sa3775; levels 0-1
- RPS6KA4: symbol sa3778; levels 0-1
- CREB1_phosphorylated: symbol sa3780; levels 0-1
- TNFSF4: symbol sa3789; levels 0-1; fixed
- CCL5_TH1 : extracellular space: symbol sa3809; levels 0-1; fixed
- Matrix degradation_phenotype: symbol sa3816; levels 0-1

Logical rules
- IL12Rb1/IL12Rb2_complex: level 1 if sa2934 = 1 or sa2937 = 1; otherwise 0
   inputs: IL12Rb1_rna (activates), IL12Rb2_rna (activates)
- IL12Rb1/IL12Rb2/IL12_complex_TH1 : cytoplasmic membrane up: level 1 if sa2902 = 1 and csa342 = 1; otherwise 0
   inputs: IL12_TH1 : extracellular space (activates), IL12Rb1/IL12Rb2_complex (activates)
   Reference hsa04658+3592
- IL12Rb1/IL12Rb2/IL12_complex_TH1 : cytoplasm: level 1 if csa343 = 1 and sa2913 = 1 and sa2914 = 1; otherwise 0
   inputs: IL12Rb1/IL12Rb2/IL12_complex_TH1 : cytoplasmic membrane up (activates), JAK2 (activates), TYK2 (activates)
   Reference hsa04658+3717
- STAT4/STAT4_complex: level 1 if sa2916 = 1 and sa2916 = 1; otherwise 0
   inputs: STAT4 (activates)
   Reference hsa04630+6775
- IL9R/IL2RG/IL9/JAK1/JAK3_complex: level 1 if csa363 = 1 and sa2955 = 1 and sa2956 = 1; otherwise 0
   inputs: IL9R/IL2RG/IL9_complex (activates), JAK1 (activates), JAK3 (activates)
   Reference hsa04060+3716
- STAT1/STAT1_complex: level 1 if sa3093 = 1 and sa3093 = 1; otherwise 0
   inputs: STAT1 (activates)
   Reference hsa04060+6772
- IFNG/IFNGR1/IFNGR2_complex: level 1 if sa3370 = 1 and csa406 = 1; otherwise 0
   inputs: IFNg_TH1 : extracellular space (activates), IFNGR1/IFNGR2_complex (activates)
   Reference hsa04658+3458
- IFNG/IFNGR1/IFNGR2/JAK1/JAK2_complex: level 1 if csa407 = 1 and sa2955 = 1 and sa2913 = 1; otherwise 0
   inputs: IFNG/IFNGR1/IFNGR2_complex (activates), JAK1 (activates), JAK2 (activates)
   Reference hsa04658+3459
- CCL4,5/CCR5_complex: level 1 if sa3381 = 1 and sa3382 = 1 or sa3809 = 1 and sa3382 = 1; otherwise 0
   inputs: CCL4_TH1 : extracellular space (activates), CCR5 (activates), CCL5_TH1 : extracellular space (activates)
   Reference hsa04062+1234
- GNB/GNG_complex: level 1 if (csa409 = 1 or csa417 = 1 or csa431 = 1 or csa434 = 1) and csa410 = 1; otherwise 0
   inputs: GNAI/GNB/GNG_complex (activates), CCL4,5/CCR5_complex (activates), CXCL10/CXCR3_complex (activates), AGT/F2R_complex (activates), CCL2/CCR2_complex (activates)
   Reference hsa04062+2770 Reference hsa04151+2149 Reference hsa04062+729230
- IKK_complex: level 1 if sa3410 = 1 or sa3471 = 1 or sa3552 = 1 or csa455 = 1 or csa466 = 1 or sa3471 = 1; otherwise 0
   inputs: AKT1 (activates), NIK_TH1 : cytoplasm_active (activates), PRKCQ (activates), TRAF2/TRAF5_complex (activates), TRAF2/TRAF5/TRAF6_complex (activates)
   PMID 20685151, PMID 15802604
   Reference hsa04062+1147 Reference hsa0668+1147
- NFKB1/RELA_complex: level 1 if csa414 = 1 and csa413 = 1; otherwise 0
   inputs: NFKB1/RELA/NFKBIA_complex (activates), IKK_complex (activates)
- CXCL10/CXCR3_complex: level 1 if sa3443 = 1; otherwise 0
   inputs: CXCL10_TH1 : extracellular space (activates)
   PMID 29207310
- IL27/IL27RA_complex: level 1 if sa3447 = 1; otherwise 0
   inputs: IL27 (activates)
   Reference hsa04659+246778
- IL27/IL27RA/JAK1/JAK2/TYK2_complex: level 1 if csa418 = 1 and sa2955 = 1 and sa2913 = 1 and sa2914 = 1; otherwise 0
   inputs: IL27/IL27RA_complex (activates), JAK1 (activates), JAK2 (activates), TYK2 (activates)
   PMID 15356135
- IL18/IL18R1/IL18RAP_complex: level 1 if sa3456 = 1 and csa420 = 1; otherwise 0
   inputs: IL18_TH1 : extracellular space (activates), IL18R1/IL18RAP_complex (activates)
   Reference hsa04060+3606
- IRAK1/IRAK4_complex: level 1 if sa3463 = 1; otherwise 0
   inputs: MYD88 (activates)
   PMID 28512203
- LGALS9/TIM3_complex: level 1 if sa3472 = 1; otherwise 0
   inputs: LGALS9 (activates)
   PMID 29027155
- CXCL16/CXCR6_complex: level 1 if sa3476 = 1; otherwise 0
   inputs: CXCL16 (activates)
   PMID 33800554
- CD32b/igG_complex: level 1 if sa3509 = 1; otherwise 0
   inputs: igG (activates)
   Reference hsa04666+2213
- MIF/CD74_complex: level 1 if sa3516 = 1; otherwise 0
   inputs: MIF_TH1 : extracellular space (activates)
   PMID 19188446
- AGT/F2R_complex: level 1 if sa3524 = 1; otherwise 0
   inputs: AGT (activates)
   Reference hsa05200+183
- GNA12/GNA13_complex: level 1 if csa431 = 1; otherwise 0
   inputs: AGT/F2R_complex (activates)
   Reference hsa04810+2149
- CCL2/CCR2_complex: level 1 if sa3542 = 1; otherwise 0
   inputs: CCL2 (activates)
- gas6/mertk_complex: level 1 if sa3553 = 1; otherwise 0
   inputs: GAS6 (activates)
- TRAF1/TRAF2/TRAF3_complex: level 1 if sa3590 = 1 and sa3591 = 1 and sa3592 = 1 and csa443 = 1; otherwise 0
   inputs: TRAF1 (activates), TRAF2 (activates), TRAF3 (activates), TNF/TNFRSF1B_complex (activates)
   Reference hsa04668+7133
- NICD/EP300/SKIP/CSL/MAML1_complex: level 1 if sa3573 = 1 and sa3572 = 1 and sa3574 = 1 and sa3575 = 1 and sa3576 = 1; otherwise 0
   inputs: EP300 (activates), NICD (activates), SKIP (activates), CSL (activates), MAML1 (activates)
   Reference hsa04330+11317
- SEMA4/PLXNB1_complex: level 1 if sa3583 = 1 and sa3582 = 1 or sa3667 = 1 and sa3582 = 1; otherwise 0
   inputs: SEMA4D (activates), PLXNB1 (activates), SEMA4A_TH1 : extracellular space (activates)
- TNF/TNFRSF1B_complex: level 1 if sa3588 = 1; otherwise 0
   inputs: TNF (activates)
- IL7/IL7R/IL2RG/JAK1/JAK3_complex: level 1 if csa438 = 1 and sa2955 = 1 and sa2956 = 1; otherwise 0
   inputs: IL7/IL7R/IL2RG_complex (activates), JAK1 (activates), JAK3 (activates)
   PMID 31921158
- IL10/IL10RA/IL10RB/JAK1/TYK2_complex: level 1 if sa2955 = 1 and csa445 = 1 and sa2914 = 1; otherwise 0
   inputs: JAK1 (activates), IL10/IL10RA/IL10RB_complex (activates), TYK2 (activates)
   PMID 22459704
- LTA/TNFRSF14_complex: level 1 if sa3656 = 1; otherwise 0
   inputs: LTA_TH1 : extracellular space (activates)
- TRAF2/TRAF5_complex: level 1 if sa3591 = 1 and sa3662 = 1 and csa454 = 1; otherwise 0
   inputs: TRAF2 (activates), TRAF5 (activates), LTA/TNFRSF14_complex (activates)
   Reference hsa05168+8764
- FASLG/FAS_complex: level 1 if sa3740 = 1; otherwise 0
   inputs: FASLG_TH1 : extracellular space (activates)
   Reference hsa04210+355
- TNFSF4/TNFRSF4_complex: level 1 if sa3789 = 1; otherwise 0
   inputs: TNFSF4 (activates)
   PMID 26215166
- TRAF2/TRAF5/TRAF6_complex: level 1 if sa3591 = 1 and sa3662 = 1 and sa3468 = 1 and csa465 = 1; otherwise 0
   inputs: TRAF2 (activates), TRAF5 (activates), TRAF6 (activates), TNFSF4/TNFRSF4_complex (activates)
   PMID 26215166
- IL12_TH1 : extracellular space: level 1 if sa3099 = 1; otherwise 0
   inputs: IL12_TH1 : secreted components (activates)
- STAT4: level 1 if csa344 = 1; otherwise 0
   inputs: IL12Rb1/IL12Rb2/IL12_complex_TH1 : cytoplasm (activates)
   Reference hsa04630+6775
- IFNg_TH1 : secreted components: level 1 if csa346 = 1 and sa2941 = 1 and sa2950 = 1 and sa3538 = 1; otherwise 0
   inputs: STAT4/STAT4_complex (activates), tbx21_phosphorylated (activates), RUNX3 (activates), EOMES (activates)
   PMID 20103781, PMID 22685315, PMID 30536524
   Reference hsa04658+3458
- IL2: level 1 if csa346 = 1 and csa416 = 1 and sa3755 = 1; otherwise 0
   inputs: STAT4/STAT4_complex (activates), NFKB1/RELA_complex (activates), POU2F1 (activates)
   PMID 32226303, PMID 7656324
   Reference hsa04658+3558
- apoptosis_phenotype: level 1 if (sa2929 = 1 or sa3438 = 1 or sa3441 = 1 or csa424 = 1 or sa3748 = 1 or sa3754 = 1) and sa3406 = 0 and sa3497 = 0; otherwise 0
   inputs: IL2 (activates), MAPK1_phosphorylated (inhibits), TNFA (activates), LTA_TH1 : secreted components (activates), LGALS9/TIM3_complex (activates), CCL4_TH1 : secreted components (inhibits), MAPK8 (activates), BCL2L11 (activates)
- Cell chemotaxis_phenotype: level 1 if sa2929 = 1 or sa3485 = 1 or sa3489 = 1; otherwise 0
   inputs: IL2 (activates), CCL5_TH1 : secreted components (activates), VCAM1 (activates)
- osteoclastogenesis_phenotype: level 1 if sa2925 = 1 or sa3434 = 1; otherwise 0
   inputs: IFNg_TH1 : secreted components (activates), CXCL10_TH1 : secreted components (activates)
- IL12Rb1_rna: level 1 if csa346 = 1 and sa2941 = 1; otherwise 0
   inputs: STAT4/STAT4_complex (activates), tbx21_phosphorylated (activates)
   PMID 22685315
   Reference hsa04658+3594
- IL12Rb2_rna: level 1 if csa346 = 1 and sa2941 = 1; otherwise 0
   inputs: STAT4/STAT4_complex (activates), tbx21_phosphorylated (activates)
   PMID 22685315
   Reference hsa04658+3595
- tbx21_phosphorylated: level 1 if sa2945 = 1 and sa3540 = 1; otherwise 0
   inputs: tbx21 (activates), mtor (activates)
   PMID 28424242
- tbx21: level 1 if csa346 = 1 and csa366 = 1; otherwise 0
   inputs: STAT4/STAT4_complex (activates), STAT1/STAT1_complex (activates)
   PMID 20103781, PMID 20103781
- RUNX3: level 1 if sa2941 = 1; otherwise 0
   inputs: tbx21_phosphorylated (activates)
   PMID 22685315
- gata3_rna: level 1 if csa441 = 1 and sa2950 = 0 and sa2941 = 0; otherwise 0
   inputs: RUNX3 (inhibits), tbx21_phosphorylated (inhibits), NICD/EP300/SKIP/CSL/MAML1_complex (activates)
   PMID 19933870, PMID 20399120, PMID 17658278
   Reference hsa04658+2625
- maf_rna: level 1 if sa2950 = 0; otherwise 0
   inputs: RUNX3 (inhibits)
   PMID 20103781
   Reference hsa04658+4094
- inflammation_phenotype: level 1 if (sa3438 = 1 or sa3441 = 1 or sa3430 = 1 or sa3434 = 1 or sa3099 = 1 or sa3489 = 1 or sa3493 = 1) and csa427 = 0; otherwise 0
   inputs: TNFA (activates), LTA_TH1 : secreted components (activates), IL18_TH1 : secreted components (activates), CXCL10_TH1 : secreted components (activates), IL12_TH1 : secreted components (activates), VCAM1 (activates), CCL3 (activates), HLA-DRB1/LAG3_complex (inhibits)
- STAT1: level 1 if csa364 = 1 or csa408 = 1 or csa419 = 1 or csa439 = 1 or csa447 = 1; otherwise 0
   inputs: IL9R/IL2RG/IL9/JAK1/JAK3_complex (activates), IFNG/IFNGR1/IFNGR2/JAK1/JAK2_complex (activates), IL27/IL27RA/JAK1/JAK2/TYK2_complex (activates), IL7/IL7R/IL2RG/JAK1/JAK3_complex (activates), IL10/IL10RA/IL10RB/JAK1/TYK2_complex (activates)
   PMID 31921158, PMID 22459704
   Reference hsa04060+6772 Reference hsa04658+6772 Reference hsa04659+6772
- IL12_TH1 : secreted components: level 1 if csa366 = 1 and csa416 = 1; otherwise 0
   inputs: STAT1/STAT1_complex (activates), NFKB1/RELA_complex (activates)
   PMID 22306691
- IFNg_TH1 : extracellular space: level 1 if sa2925 = 1; otherwise 0
   inputs: IFNg_TH1 : secreted components (activates)
- GNAI_TH1 : cytoplasm: level 1 if (csa409 = 1 or csa417 = 1 or csa431 = 1 or csa434 = 1) and csa410 = 1; otherwise 0
   inputs: GNAI/GNB/GNG_complex (activates), CCL4,5/CCR5_complex (activates), CXCL10/CXCR3_complex (activates), AGT/F2R_complex (activates), CCL2/CCR2_complex (activates)
   Reference hsa04062+2770 Reference hsa04151+2149 Reference hsa04062+729230
- Src: level 1 if sa3388 = 1; otherwise 0
   inputs: GNAI_TH1 : cytoplasm (activates)
   Reference hsa04062+6714
- SHC1_phosphorylated: level 1 if sa3392 = 1; otherwise 0
   inputs: Src (activates)
   Reference hsa04062+6464
- GRB2: level 1 if sa3394 = 1 or sa3768 = 1; otherwise 0
   inputs: SHC1_phosphorylated (activates), LAT_phosphorylated (activates)
   Reference hsa04062+2885 Reference hsa04660+2885
- SOS1: level 1 if sa3396 = 1; otherwise 0
   inputs: GRB2 (activates)
   Reference hsa04061+6654
- KRAS: level 1 if sa3398 = 1 or csa436 = 1; otherwise 0
   inputs: SOS1 (activates), gas6/mertk_complex (activates)
   PMID 33562150
   Reference hsa04062+3845
- RAF1: level 1 if sa3400 = 1 or sa3523 = 1; otherwise 0
   inputs: KRAS (activates), FGR (activates)
   PMID 11376654
   Reference hsa04062+5894
- MAP2K1_phosphorylated: level 1 if sa3402 = 1; otherwise 0
   inputs: RAF1 (activates)
   Reference hsa04062+5604
- MAPK1_phosphorylated: level 1 if sa3404 = 1; otherwise 0
   inputs: MAP2K1_phosphorylated (activates)
   Reference hsa04062+5594
- PI3K_phosphorylated: level 1 if (sa3392 = 1 or csa411 = 1 or csa424 = 1 or sa3481 = 1 or csa464 = 1 or sa3537 = 1 or csa436 = 1 or csa439 = 1 or csa444 = 1 or sa3628 = 1 or csa460 = 1 or csa465 = 1) and sa3514 = 0; otherwise 0
   inputs: Src (activates), GNB/GNG_complex (activates), LGALS9/TIM3_complex (activates), GNAI_TH1 : cytoplasm_active (activates), SHIP1 (inhibits), CD28/CD86_complex (activates), Rac1 (activates), gas6/mertk_complex (activates), IL7/IL7R/IL2RG/JAK1/JAK3_complex (activates), TRAF1/TRAF2/TRAF3_complex (activates), PTK2 (activates), icoslg/icos_complex (activates), TNFSF4/TNFRSF4_complex (activates)
   PMID 29027155, PMID 33800554, PMID 25942647, PMID 33562150, PMID 31921158, PMID 28623084
   Reference hsa04062+5290 Reference hsa04666+5290 Reference hsa04660+940
- AKT1: level 1 if sa3408 = 1; otherwise 0
   inputs: PI3K_phosphorylated (activates)
   Reference hsa04062+207
- proliferation/survival_phenotype: level 1 if (sa3406 = 1 or sa3438 = 1) and csa424 = 0 and csa427 = 0; otherwise 0
   inputs: MAPK1_phosphorylated (activates), TNFA (activates), LGALS9/TIM3_complex (inhibits), HLA-DRB1/LAG3_complex (inhibits)
- NFKBIA_phosphorylated: level 1 if csa414 = 1 and csa413 = 1; otherwise 0
   inputs: NFKB1/RELA/NFKBIA_complex (activates), IKK_complex (activates)
- IL18_TH1 : secreted components: level 1 if csa416 = 1; otherwise 0
   inputs: NFKB1/RELA_complex (activates)
   PMID 29158945
- CXCL10_TH1 : secreted components: level 1 if csa416 = 1; otherwise 0
   inputs: NFKB1/RELA_complex (activates)
   PMID 29158945
- TNFA: level 1 if csa416 = 1; otherwise 0
   inputs: NFKB1/RELA_complex (activates)
   PMID 29158945
- CXCL10_TH1 : extracellular space: level 1 if sa3434 = 1; otherwise 0
   inputs: CXCL10_TH1 : secreted components (activates)
- IL18_TH1 : extracellular space: level 1 if sa3430 = 1; otherwise 0
   inputs: IL18_TH1 : secreted components (activates)
- MYD88: level 1 if csa421 = 1; otherwise 0
   inputs: IL18/IL18R1/IL18RAP_complex (activates)
   PMID 28895840
- TRAF6_phosphorylated: level 1 if sa3468 = 1 and csa423 = 1; otherwise 0
   inputs: TRAF6 (activates), IRAK1/IRAK4_complex (activates)
   PMID 9514903
- NIK_TH1 : cytoplasm_active: level 1 if sa3470 = 1 and sa3469 = 1 or sa3470 = 1 and csa444 = 1; otherwise 0
   inputs: NIK_TH1 : cytoplasm (activates), TRAF6_phosphorylated (activates), TRAF1/TRAF2/TRAF3_complex (activates)
   PMID 9514903
   Reference hsa04668+9020
- GNAI_TH1 : cytoplasm_active: level 1 if sa3388 = 1 and csa425 = 1; otherwise 0
   inputs: GNAI_TH1 : cytoplasm (activates), CXCL16/CXCR6_complex (activates)
   PMID 33800554
- CCL5_TH1 : secreted components: level 1 if csa416 = 1; otherwise 0
   inputs: NFKB1/RELA_complex (activates)
   PMID 24737129
- VCAM1: level 1 if csa416 = 1; otherwise 0
   inputs: NFKB1/RELA_complex (activates)
   PMID 24045955
- CCL3: level 1 if csa416 = 1; otherwise 0
   inputs: NFKB1/RELA_complex (activates)
   PMID 20702408
- CCL4_TH1 : secreted components: level 1 if csa416 = 1; otherwise 0
   inputs: NFKB1/RELA_complex (activates)
   Reference hsa04623+6351
- LAG3: level 1 if sa3775 = 1; otherwise 0
   inputs: NFAT (activates)
   PMID 28606939
- SHIP1: level 1 if csa429 = 1; otherwise 0
   inputs: CD32b/igG_complex (activates)
   Reference hsa04666+3635
- lyn: level 1 if csa430 = 1; otherwise 0
   inputs: MIF/CD74_complex (activates)
   PMID 24891319
- FGR: level 1 if sa3521 = 1; otherwise 0
   inputs: lyn (activates)
   metacore : Signal transduction_MIF signaling pathway
- ARHGEF2: level 1 if csa433 = 1; otherwise 0
   inputs: GNA12/GNA13_complex (activates)
   Reference hsa04810+10672
- RHOA: level 1 if sa3533 = 1; otherwise 0
   inputs: ARHGEF2 (activates)
   Reference hsa04810+23365
- Rac1: level 1 if sa3772 = 1 and sa3535 = 0 and csa442 = 0; otherwise 0
   inputs: RHOA (inhibits), SEMA4/PLXNB1_complex (inhibits), VAV1 (activates)
   PMID 14960575
   Reference hsa04810+387 Reference hsa04360+5364
- mtor: level 1 if sa3410 = 1; otherwise 0
   inputs: AKT1 (activates)
   PMID 31323288
- SH2D1A: level 1 if csa435 = 1; otherwise 0
   inputs: CD84/CD84_complex (activates)
   PMID 17956856
- PRKCQ: level 1 if sa3550 = 1 or sa3770 = 1; otherwise 0
   inputs: SH2D1A (activates), PLCG1 (activates)
   PMID 20668219
   Reference hsa04660+5588
- NICD: level 1 if csa440 = 1; otherwise 0
   inputs: JAG1/NOTCH1_complex (activates)
- PTK2: level 1 if csa449 = 1 or csa452 = 1; otherwise 0
   inputs: VCAM1/ITGA4/ITGB7_complex (activates), COL4A3/ITGA4/ITGB7_complex (activates)
   Reference hsa04151+3676
- CD40LG: level 1 if csa366 = 1; otherwise 0
   inputs: STAT1/STAT1_complex (activates)
   Chea : TF binding sites profiles
- col4a5: level 1 if sa3673 = 1; otherwise 0
   inputs: COL4A5_rna (activates)
- CXCL13: level 1 if csa416 = 1; otherwise 0
   inputs: NFKB1/RELA_complex (activates)
   PMID 31354634
- FASLG_TH1 : cytoplasmic membrane down: level 1 if csa416 = 1; otherwise 0
   inputs: NFKB1/RELA_complex (activates)
   PMID 12655294
- ICAM1: level 1 if csa416 = 1; otherwise 0
   inputs: NFKB1/RELA_complex (activates)
   Reference hsa04668+3383
- MIF_TH1 : secreted components: level 1 if sa3780 = 1; otherwise 0
   inputs: CREB1_phosphorylated (activates)
   Chea : TF binding sites profiles
- TNFSF11: level 1 if csa366 = 1; otherwise 0
   inputs: STAT1/STAT1_complex (activates)
   Chea TF binding sites profiles
- TBK1: level 1 if sa3592 = 1; otherwise 0
   inputs: TRAF3 (activates)
   PMID 29920190
- IRF7_TH1 : cytoplasm: level 1 if csa366 = 1; otherwise 0
   inputs: STAT1/STAT1_complex (activates)
   PMID 30886199
- IRF7_TH1 : cytoplasm_active: level 1 if sa3734 = 1 and sa3733 = 1; otherwise 0
   inputs: IRF7_TH1 : cytoplasm (activates), TBK1 (activates)
   PMID 19694547
- DAXX: level 1 if csa459 = 1; otherwise 0
   inputs: FASLG/FAS_complex (activates)
   Reference hsa04210+1616
- map3k5: level 1 if sa3744 = 1; otherwise 0
   inputs: DAXX (activates)
   Reference hsa04210+4217
- MAPK8: level 1 if sa3746 = 1; otherwise 0
   inputs: map3k5 (activates)
   Reference hsa04210+5599
- angiogenesis_phenotype: level 1 if sa3751 = 1; otherwise 0
   inputs: vegfa (activates)
- BCL2L11: level 1 if sa3406 = 0; otherwise 0
   inputs: MAPK1_phosphorylated (inhibits)
   Reference hsa01521+10018
- ZAP70: level 1 if csa462 = 1; otherwise 0
   inputs: HLA-DRB1/TCR/CD3_complex (activates)
   Reference hsa04660+7535
- LAT_phosphorylated: level 1 if sa3766 = 1; otherwise 0
   inputs: ZAP70 (activates)
   Reference hsa04660+27040
- PLCG1: level 1 if sa3768 = 1; otherwise 0
   inputs: LAT_phosphorylated (activates)
   Reference hsa04660+5335
- VAV1: level 1 if sa3768 = 1; otherwise 0
   inputs: LAT_phosphorylated (activates)
   PMID 29410283
- NFAT: level 1 if sa3770 = 1; otherwise 0
   inputs: PLCG1 (activates)
   PMID 31376383
- RPS6KA4: level 1 if sa3406 = 1; otherwise 0
   inputs: MAPK1_phosphorylated (activates)
   PMID 25081544
- CREB1_phosphorylated: level 1 if sa3778 = 1; otherwise 0
   inputs: RPS6KA4 (activates)
   PMID 17418381
- Matrix degradation_phenotype: level 1 if sa3674 = 0; otherwise 0
   inputs: col4a5 (inhibits)

This is aeon_models model_map4_RA_TH1 (SBML model, repository sybila/casq-fork).



Created by CaSQ 1.3.1